MNXR137088: Malonate transport via proton symport

Reaction: 2 PMF [side 1] + malonate [side 1] = 2 PMF [side 2] + malonate [side 2]
Mass and charge balanced. Transport between compartments.
Compounds:
- PMF (MNXM01; mnx:PMF), H, charge 1, SMILES [H+]
- malonate (MNXM730881; chebi:15792), C3H2O4, charge -2, SMILES O=C([O-])CC(=O)[O-]

The same reaction in each source database:
- ModelSEED rxn12569 (Malonate transport via proton symport): 2 H+ [outside] + Malonate [outside] = 2 H+ [inside] + Malonate [inside]
